CYB5A: pathway-derived functional interactions
Reactome functional interaction network. Organism: Homo sapiens.

- CYB5A acts on [catalysis, same complex, shared input] BAG6, GET4, SGTA, UBL4A.
- CYB5A acts on and is acted on by [catalysis, same complex, shared input] GET3.
- CYB5A acts on and is acted on by [catalysis, shared input] ALDH3A2, EMD, HMOX1, OTOF, SEC61B, SEC61G, SERP1, STX1A, STX5, UBE2J2, VAMP2, VAPA.
- CYB5A is acted on by [catalysis] CYB5R3.
- CYB5A is functionally linked, without direction, to [same complex, shared input] CAMLG, GET1.